BTRC
Organism: Homo sapiens
Identifier: Q9Y297
Protein name: F-box/WD repeat-containing protein 1A

Regulation collected from pathway and interaction resources:
NFKBIA (NF-kappa-B inhibitor alpha) acts on BTRC [BioGRID, HINT, HPRD, InnateDB, LMPID, Lit-BM-17, Macrophage, NetPath, SPIKE, Wang; PMID 17319651, 9859996, 10066435, 10075690, 10644755, 10713156, 11027288, 11158290, 12482991, 19053519, 19933270, 20353940, 20638939, 20851351, 24464578, 24912152, 27001857, 32051583, 9990852, 9990853, 10437795, 11850407, 10230406, 10497169, 20558726, 20797629, 22022389, 22388891, 22590978, 25190485, 25900982, 10072378, 10338206, 7479976, 7628694, 8657102, 16189514]
FBXW11 (F-box/WD repeat-containing protein 11) inhibits BTRC [HINT, HPRD, IntAct, NetPath, SIGNOR, SPIKE, Wang; PMID 10644755, 19615732, 33961781, 10066435, 15485837, 31406304, 16189514]
RBX1 (E3 ubiquitin-protein ligase RBX1) activates BTRC [CancerCellMap, HINT, Wang; PMID 11359933, 29499133, 33961781]
E2F4 (Transcription factor E2F4) activates BTRC [ACSN, SPIKE; PMID 15782160, 18319725]
IGF2BP1 (Insulin-like growth factor 2 mRNA-binding protein 1) activates BTRC [BioGRID, SPIKE; PMID 16778892, 19106159]
PER2 (Period circadian protein homolog 2) activates BTRC [HINT, Wang; PMID 30425162, 33961781]
PSMD4 (26S proteasome non-ATPase regulatory subunit 4) activates BTRC [HINT, Wang; PMID 19240029, 22350919]
WEE1 (Wee1-like protein kinase) acts on BTRC [HPRD, PhosphoPoint, SPIKE; PMID 15070733, 17145710]
AKT1S1+DEPTOR+MLST8+MTOR+RPTOR complex activates BTRC [SIGNOR; PMID 33861966]
ATM (Serine-protein kinase ATM) activates BTRC [PhosphoSite, SIGNOR; PMID 33676897]
CUL1+RBX1+SKP1 complex inhibits BTRC [SIGNOR; PMID 31406304]
PRKAA1 (5'-AMP-activated protein kinase catalytic subunit alpha-1) inhibits BTRC [PhosphoSite, SIGNOR; PMID 31406304]
PSMD2 (26S proteasome non-ATPase regulatory subunit 2) activates BTRC [NetPath, Wang; PMID 15485837]
Signalling regulators without a cited paper, each activates BTRC: ADRM1, HSPB1, IDE, PAAF1, POMP, PSMA1, PSMA2, PSMA3, PSMA4, PSMA5, PSMA6, PSMA7, PSMA8, PSMB1, PSMB10, PSMB11, PSMB2, PSMB3, PSMB4, PSMB5, PSMB6, PSMB7, PSMB8, PSMB9, PSMC1, PSMC2, PSMC3, PSMC4, PSMC5, PSMC6, PSMD1, PSMD10, PSMD11, PSMD12, PSMD13, PSMD14, PSMD3, PSMD5, PSMD6, PSMD7, PSMD8, PSMD9, PSME1, PSME2, PSME3, PSME4, PSMF1, RAD23B, SEM1, SLC10A2, TRIP12, UBE3A, UBE3C, UBQLN1, UBR1, UBXN1, UCHL5 [Wang]
Signalling regulators without a cited paper, each acts on BTRC: CHUK, IKBKE [PhosphoPoint]
CTNNB1 (Catenin beta-1) induces transcription of BTRC [TFactS; PMID 10882123, 15473860]
AR (Androgen receptor) regulates transcription of BTRC [HTRIdb; PMID 20610535]
FOXP3 (Forkhead box protein P3) regulates transcription of BTRC [HTRIdb; PMID 20554955]
SMAD4 (SMAD family member 4) represses transcription of BTRC [RegNetwork, TRED, TRRUST, DoRothEA confidence A; PMID 14988407]
hsa-miR-10a-5p targets the mRNA of BTRC [miRTarBase; PMID 20624982, 36199080]
hsa-miR-10b-5p targets the mRNA of BTRC [ncRDeathDB; PMID 25330074]
hsa-miR-183 targets the mRNA of BTRC [miRTarBase, miRecords; PMID 19647520]
hsa-miR-195-5p targets the mRNA of BTRC [miRTarBase; PMID 23544130]
hsa-miR-497 targets the mRNA of BTRC [miRTarBase; PMID 23544130]
Small molecules without a cited paper, each acts on BTRC: 60750 [CancerDrugsDB]
Phosphorylation at Ser82 by PRKAA1 [PhosphoSite, SIGNOR; PMID 31406304]
Phosphorylation at Ser158 by ATM [PhosphoSite, SIGNOR; PMID 33676897]
Binding partners, no direction known: AMER1 [HINT, IntAct; PMID 17510365, 33961781]; APC [HINT, InnateDB, NetPath; PMID 10074433, 19615732, 33961781, 10228155]; ATF4 [BioGRID, HINT, HuRI, InnateDB, IntAct, LMPID, Lit-BM-17; PMID 18052253, 11238952, 19053519, 26871637, 25416956, 21988832, 29892012, 31515488, 32296183, 16219772, 26091241]; AXIN1 [HPRD, NetPath; PMID 10228155]; BORA [HINT, LMPID; PMID 18378770, 19615732]; BTRC [CancerCellMap, HINT, HPRD, NetPath; PMID 11359933, 10644755, 17574027, 28063214, 10066435, 10228155, 14988407, 15485837]; CDC34 [BioGRID, HINT, HPRD, IntAct, SPIKE; PMID 20378537, 10531035, 12037680, 19615732, 23027877, 24912152, 33961781]; CLSPN [BioGRID, LMPID; PMID 31362447, 16885022]; CREB3L3 [BioGRID, HINT; PMID 26108621, 27029215, 33961781]; CUL1 [CancerCellMap, HINT, HPRD, InnateDB, IntAct, Lit-BM-17, NetPath, SPIKE, Wang; PMID 11359933, 10066435, 10644755, 11850407, 12609982, 14603323, 15917222, 17318178, 18354482, 19615732, 19945379, 21145461, 32051583, 33961781, 10023660, 10713156, 10531035, 11483504, 15536641, 15966899, 17215248, 18056411, 19150432, 19966869, 21249194, 22851693, 25143387, 25249620, 25332235, 25515538, 25900982, 9990852, 17145710]; DLGAP5 [HPRD, SPIKE; PMID 12902344, 16189514]; GHR [BioGRID, HINT; PMID 22034227, 17500058, 23607312]; HNRNPU [HINT, HPRD, InnateDB; PMID 11850407, 33961781]; IL10RA [HINT, HuRI, IntAct; PMID 22087322, 32296183]; JUP [BioGRID, HPRD, SPIKE; PMID 10803460, 16189514]; NEDD8 [HINT, InnateDB, SPIKE; PMID 17318178, 32051583, 10713156]; NFE2L2 [BioGRID, HINT; PMID 34421346, 32911434, 35088844, 35839629]; NFKBIE [LMPID, NetPath, SPIKE, Wang; PMID 10497169, 14743216]; PLK4 [HINT, IntAct; PMID 25503564, 26871637]; RASSF1 [BioGRID, HINT, Lit-BM-17; PMID 21910689, 33961781, 21900206, 25900982]; RASSF5 [HINT, IntAct; PMID 26871637, 25416956, 31515488]; REST [BioGRID, DIP, HINT, InnateDB, IntAct; PMID 25299066, 33038663, 18354482, 18354483]; RNF7 [HINT, InnateDB; PMID 17217622, 27910872]; SKP1 [BioGRID, CancerCellMap, HINT, HPRD, InnateDB, IntAct, Lit-BM-17, NRF2ome, NetPath, SPIKE, Wang; PMID 12820959, 17283138, 9660940, 11359933, 10066435, 10074433, 10514433, 10531035, 10644755, 10918611, 11850407, 12609982, 15070733, 15735746, 19159283, 20596027, 22632967, 24912152, 29863914, 29997244, 30926793, 31467278, 32051583, 33961781, 37398436, 9990852, 10713156, 25416956, 10023660, 10228155, 11483504, 14706645, 15536641, 16275325, 17215248, 19061640, 19933270, 22388891, 23607312, 24469040, 24811168, 25332235, 25632159, 25900982, 26474281, 27705803, 16189514]; SNAI1 [HINT, SPIKE; PMID 19411070, 20389281]; TACC1 [HINT, HuRI, IntAct; PMID 26871637, 33961781, 25416956, 31515488, 32296183]; TP53 [BioGRID, HINT; PMID 19196987, 21521785]; TRIM9 [HINT, HPRD, HuRI, IntAct, SPIKE; PMID 26871637, 33961781, 16189514, 25416956, 31515488, 32296183]; UBE2D2 [HINT, HPRD; PMID 10531035, 32051583, 10918611]; UBE2R2 [HINT, HPRD; PMID 12037680, 33961781, 35839629]
Binding partners, no direction known: UBQLN2 [HPRD, SPIKE; PMID 10983987, 16713569]; ZC3H12A [HINT, IntAct, Lit-BM-17; PMID 24270572, 21900206, 21988832]

Intercellular roles and location: intracellular
NetPath pathways: Prolactin; Transforming growth factor beta (TGF-beta) receptor; Tumor necrosis factor (TNF) alpha; Wnt
SignaLink pathways: B-cell receptor; Hedgehog; Receptor tyrosine kinase; WNT